Irani2015 - Genome-scale metabolic model of P.pastoris N-glycosylation (BioModels BIOMD0000001096): Reactions with no subsystem
Organism: Komagataella pastoris
1 reaction and 1 gene.

1. PGHS Glucosidase1 (r2053)
   4 H2O_H2O + PGHS-(Glc)3(GlcNAc)2(Man)9 => 4 D-Glucose_C6H12O6 + PGHS-(Glc)2(GlcNAc)2(Man)9  (ER)
   Genes: PAS_chr1-1_0215